Stambp (MGI:MGI:1917777)
Organism: Mus musculus
Type: Gene Ontology causal activity model

Annotated activities:
- Stambp has deubiquitinase activity [GO_REF:0000008]
- Stambp acts causally upstream of or within protein deubiquitination [PMID 18388320]
- Stambp acts causally upstream of or within negative regulation of neuron apoptotic process (occurs in hippocampus CA1) [PMID 11713295]
- Stambp acts causally upstream of or within protein deubiquitination (occurs in brain) [PMID 21531206]
- Stambp acts causally upstream of or within mitotic cytokinesis [GO_REF:0000008]
Other statements:
- Stambp (located in cleavage furrow) [GO_REF:0000008]